# Small t antigen (UniProt P0DOI8, HMDBP12778); also called ST, ST-AG

Organism: KI polyomavirus Stockholm 350
Specific function: Promotes efficient viral genome replication by accelerating both G1 and S phase progression of the cell cycle. Inhibits host PP2A by binding to the A subunit, thereby displacing lower affinity regulatory B subunit. Inactivation of PP2A in turn results in the transactivation of cyclin A and cyclin D1 promoters. Late during the infection cycle, ST may induce dephosphorylation of host MTOR, leading to the inhibition of cap-dependent translation. May establish and maintain high levels of viral genomes during persistent infection in cell culture.
Domains: Papo_T_antigen (PF02380)

## Associated metabolites
Cyclin D1

## Gene Ontology
Biological process: viral reproduction
Cellular component: host cell cytoplasm; host cell nucleus
Molecular function: metal ion binding

## References
PMID 17287263